Inositol 1,4,5-triphosphate receptors
Organism: Homo sapiens
Source: HGNC, mainclass

Members (3):
1. ITPR1, ITPR2, ITPR3